PLP2 (SGD:S000005807)
GO-CAM causal activity model. Organism: Saccharomyces cerevisiae S288C.

Annotated activities:
- PLP2 has G-protein beta/gamma-subunit complex binding [direct assay: PMID 10749875]
- PLP2 has actin binding [direct assay: PMID 19501098]
- PLP2 acts in protein folding [direct assay: PMID 19501098]
- PLP2 acts in positive regulation of transcription by RNA polymerase II (part of cellular response to pheromone) [mutant phenotype: PMID 10749875]
Other statements:
- PLP2 (located in cytoplasm) [physical interaction: PMID 10749875]